Drug: Cetrimonium bromide (NF/INN)
KEGG drug D03454

[Properties]
  Formula: C19H42N. Br
  Exact mass: 363.2501
  Mol weight: 364.45

[Efficacy]
  Antiseptic, Disinfectant

[Classification]
  Anatomical Therapeutic Chemical (ATC) classification > D DERMATOLOGICALS > D08 ANTISEPTICS AND DISINFECTANTS > D08A ANTISEPTICS AND DISINFECTANTS > D08AJ Quaternary ammonium compounds > D08AJ02 Cetrimonium
  Anatomical Therapeutic Chemical (ATC) classification > R RESPIRATORY SYSTEM > R02 THROAT PREPARATIONS > R02A THROAT PREPARATIONS > R02AA Antiseptics > R02AA17 Cetrimonium

[Comment]
  Quaternary ammonium compound
  Same as: C11275
  ATC code: D08AJ02 R02AA17
  Chemical structure group: DG00427

[Cross-references]
  CAS: 57-09-0
  PubChem: 17397594
  ChEBI: 3567
  LigandBox: D03454
  J-GLOBAL: J231.263H
